8-Hydroxy-2'-Deoxyguanosine
Bos taurus, Comparative Toxicogenomics Database, MeSH D000080242

Interactions in context:
- [Particulate Matter co-treated with ALB protein] results in increased reduction of 8-Hydroxy-2'-Deoxyguanosine (PMID 24161433)
- [Vehicle Emissions co-treated with ALB protein] results in increased reduction of 8-Hydroxy-2'-Deoxyguanosine (PMID 24161433)
